Grazoprevir Action Pathway (PW127530)

Organism: Homo sapiens
Category: Drug Action

Description
Grazoprevir is an antiviral and non-structural 3/4A protease inhibitor used to treat hepatitis C infections in combination with other drugs. Hepatitis C virus lipoviroparticles enter target hepatocytes via receptor-mediated endocytosis. The lipoviroparticles attach to LDL-R and SR-B1, and then the virus binds to CD81 and subsequently claudin-1 and occludin, which mediate the late steps of viral entry. The virus is internalized by clathrin-dependent endocytosis. RNA is released from the mature Hepatitis C virion and translated at the rough endoplasmic reticulum into a single Genome polyprotein. Grazoprevir accumulates in the liver after uptake into hepatocytes via solute carrier organic anion transporter family member 1B1. Grazoprevir inhibits NS3/4A protease, which is an enzyme that cleaves the heptatitis C virus polyprotein downstream of the NS3 proteolytic site, which generates nonstructural proteins NS3, NS4A, NS4B, NS5A, and NS5B. These proteins are required in viral RNA replication, therefore because of the inhibition of their formation, RNA replication cannot occur. Because RNA replication does not occur, the mature virion is unable to form.

Proteins
Solute carrier organic anion transporter family member 1B1 (SLCO1B1, Q9Y6L6)

Compounds and other labels in the diagram
Inhibition; Liver; Magnesium; Protein; Ribosome; Zinc (II) ion

References
PMID 24666106, PMID 24900473, PMID 28497432, PMID 25585348, PMID 29126136